Organism: Klebsiella pneumoniae subsp. pneumoniae (strain ATCC 700721 / MGH 78578)

Sub-pathway: sulfite from sulfate
Step 1 of 3: Sulfate adenylyltransferase subunit 2, gene cysD (KPN78578_30540), UniProt A6TD44, EC 2.7.7.4
  sulfate + ATP + H(+) = adenosine 5'-phosphosulfate + diphosphate [RHEA:18133]
  Function: With CysN forms the ATP sulfurylase (ATPS) that catalyzes the adenylation of sulfate producing adenosine 5'-phosphosulfate (APS) and diphosphate, the first enzymatic step in sulfur assimilation pathway. APS synthesis involves the formation of a high-energy phosphoric-sulfuric acid anhydride bond driven by GTP hydrolysis by CysN coupled to ATP hydrolysis by CysD.
  Evidence for the pathway: by sequence model
Step 2 of 3: Adenylyl-sulfate kinase, gene cysC (KPN78578_30520), UniProt A6TD42, EC 2.7.1.25
  adenosine 5'-phosphosulfate + ATP = 3'-phosphoadenylyl sulfate + ADP + H(+) [RHEA:24152]
  Evidence for the pathway: by sequence model
Step 3 of 3: Phosphoadenosine 5'-phosphosulfate reductase, gene cysH (KPN78578_30570), UniProt A6TD47, EC 1.8.4.8
  [thioredoxin]-disulfide + sulfite + adenosine 3',5'-bisphosphate + 2 H(+) = [thioredoxin]-dithiol + 3'-phosphoadenylyl sulfate [RHEA:11724]
  Location: Cytoplasm
  Evidence for the pathway: by sequence model

Sub-pathway: hydrogen sulfide from sulfite (NADPH route)
Step 1 of 1: Sulfite reductase [NADPH] hemoprotein beta-component, gene cysI (KPN78578_30580), UniProt A6TD48, EC 1.8.1.2
  hydrogen sulfide + 3 NADP(+) + 3 H2O = sulfite + 3 NADPH + 4 H(+) [RHEA:13801]
  Cofactors: siroheme, [4Fe-4S] cluster
  Evidence for the pathway: by sequence model
Step 1 of 1: Sulfite reductase [NADPH] flavoprotein alpha-component, gene cysJ (KPN78578_30590), UniProt A6TD49, EC 1.8.1.2
  hydrogen sulfide + 3 NADP(+) + 3 H2O = sulfite + 3 NADPH + 4 H(+) [RHEA:13801]
  Cofactors: FAD, FMN
  Evidence for the pathway: by sequence model

Pathway: hydrogen sulfide biosynthesis (sulfur metabolism) in Klebsiella pneumoniae subsp. pneumoniae (strain ATCC 700721 / MGH 78578).
